Type: synthetic organic

Targets:
colony stimulating factor 1 receptor [CSF1R] (inhibitor, inhibition; pIC50 9.3; human; PMID 34606263)
KIT proto-oncogene, receptor tyrosine kinase [KIT] (inhibitor, inhibition; pIC50 9.0; human; PMID 34606263)
platelet derived growth factor receptor alpha [PDGFRA] (inhibitor, inhibition; pIC50 7.3; human; PMID 34606263)
platelet derived growth factor receptor beta [PDGFRB] (inhibitor, inhibition; pIC50 7.5; human; PMID 34606263)

Ligand: BPR1R024